A pathway in Homo sapiens.

How the pathway is wired (the order is not curated; it follows the arrows of the diagram):
1. Influenza A virus -> vesicle
2. Pathway: Viral transcription and replication [nucleus] -> Pathway: Virus assembly and release
3. Pathway: Virus assembly and release -> Influenza A virus
4. MIR34C [nucleus] -> BCL2 [nucleus] (PMID 18803879)
5. BCL2 [nucleus] -> vRNP translocation [nucleus]
6. BCL2 [nucleus] -> mRNA export [nucleus] (dashed line)
7. vRNP translocation [nucleus] -> Pathway: Viral transcription and replication [nucleus]
8. Glutathione [nucleus] -> Expression of late viral protein [nucleus]
9. Glutathione [nucleus] -> mRNA export [nucleus] (dashed line)
10. Expression of late viral protein [nucleus] -> Pathway: Viral transcription and replication [nucleus]
11. Expression of late viral protein [nucleus] -> vRNP translocation [nucleus] (dashed line)

Also drawn, without a connecting line: vRNPs (NP:PB2:PB1:PA complex); Influenza A virus (matrix protein 1:PB1-F2 protein:neuraminidase:NS1:polymerase 1:PB2:NS2:nucleocapsid protein:haemagglutinin:matrix protein 2:PA complex); haemagglutinin; N-Acetylneuraminic acid; vRNPs

Members (13): matrix protein 1, PB1-F2 protein, neuraminidase, haemagglutinin, BCL2, NS1, polymerase 1, PB2, NS2, nucleocapsid protein, MIR34C, PA, matrix protein 2

Compounds: Glutathione, N-Acetylneuraminic acid

Pathway name: Influenza A virus infection
Organism: Homo sapiens. WikiPathways WP1438.
Classified as: disease pathway; influenza A pathway

The Influenza A virus infection pathway provides an overview of the key steps in the infection including virus assembly and release and viral transcription and replication.

Diagram labels: Cytoplasm; Endosome; Nucleus; (-)
References:
- Ji Q et al. (2008) Restoration of tumor suppressor miR-34 inhibits human p53-mutant gastric cancer tumorspheres. BMC Cancer. PMID 18803879